Compound: Moracin A
KEGG compound C08844

Properties:
- Formula: C16H14O5
- Exact mass: 286.0841
- Mol weight: 286.28

Classification:
- Phytochemical compounds > Flavonoids > Isoflavonoids > 2-Arylbenzofurans

Cross-references:
- CAS: 67259-17-0
- PubChem: 11037
- KNApSAcK: C00002403
- NIKKAJI: J19.538C
